rhodocytin protein, Calloselasma rhodostoma
Homo sapiens, Comparative Toxicogenomics Database, MeSH C112292

Interactions in context:
- rhodocytin protein, Calloselasma rhodostoma binds to and affects the activity of CLEC1B protein (PMID 18583525)
